Developing brain
Organism: Homo sapiens
Source: UniProt tissue, tissue

Members (9):
ARL13B, CHI3L2, POU3F1, POU4F1, POU5F1, POU6F1, RRP7A, SIN3A, TUBA8